Go 6976
Sus scrofa, Comparative Toxicogenomics Database, MeSH C081021

Interactions in context:
- Go 6976 inhibits the reaction [sodium arsenite results in increased expression of HIF1A mRNA] (PMID 15089098)
